MNXR119044: succinate dehydrogenase

Reaction: an electron-transfer quinol (MNXM162252) + fumarate (MNXM737340) = succinate (MNXM25) + an electron-transfer quinone (MNXM2824)
Mass and charge balanced.
EC numbers: 1.3.5.1 (succinate dehydrogenase)

The same reaction in each source database:
- MetaCyc RXN-14971: an electron-transfer quinone + succinate <=> an electron-transfer quinol + fumarate
- ModelSEED rxn41717: Succinate + ETR-Quinones = Fumarate + ETR-Quinols
